MNXR176425: methylamine dehydrogenase (cytochrome c)

Reaction: Aldehydes (MNXM491164) + NH4(+) (MNXM729302) + 2 a reduced cytochrome c550 (MNXM8482) = alkylamines (MNXM6159) + 2 an oxidized cytochrome c550 (MNXM8481) + H2O (WATER)
Not balanced or not checked.
EC numbers: 1.4.2.-

The same reaction in each source database:
- ModelSEED rxn22909 (methylamine dehydrogenase (cytochrome c); RXN-12442.c): H2O + Alkylamines + 2 Cytochromes-C550-Ox = NH3 + Aldehydes + 2 Cytochromes-C550-Red
- ModelSEED rxn47300 (methylamine dehydrogenase (cytochrome c)): H2O + Alkylamines + 2 Cytochromes-C550-Ox = NH4+ + Aldehydes + 2 Cytochromes-C550-Red
